O-alpha-D-galactopyranosyl-(1->3)-1D-chiro-inositol (cpd25115) in ModelSEED biochemistry

formula C12H22O11, charge 0, mass 342.0; SMILES OC[C@H]1O[C@H](O[C@H]2[C@H](O)[C@@H](O)[C@@H](O)[C@H](O)[C@@H]2O)[C@H](O)[C@@H](O)[C@H]1O; InChIKey VCWMRQDBPZKXKG-LTSXGCBZSA-N

Synonyms: fagopyritol A1

MetaCyc CPD-8257

Formed in:
- UDP-galactose + D-chiro-Inositol <=> UDP + H+ + O-alpha-D-galactopyranosyl-(1->3)-1D-chiro-inositol (rxn24924, EC 2.4.1.-)
- D-chiro-Inositol + UDP-D-galactopyranose <=> UDP + H+ + O-alpha-D-galactopyranosyl-(1->3)-1D-chiro-inositol (rxn41909)
Consumed in:
- O-alpha-D-galactopyranosyl-(1->3)-1D-chiro-inositol + Galactosides <=> O-alpha-D-galactopyranosyl-(1->6)-O-alpha-D-galactopyranosyl-(1->3)-1D-chiro-inositol (rxn24925)